Reaction: glucoraphanin (MNXM1372110) = 4-hydroxybutylglucosinolate (MNXM8144)
Not balanced or not checked.

The same reaction in each source database:
- MetaCyc: glucoraphanin => 4-hydroxybutylglucosinolate
- ModelSEED: Glucoraphanin = 4-hydroxybutylglucosinolate

Names: RXNQT-4340.c

Source identifiers: MetaCyc RXNQT-4340, ModelSEED rxn27065
MetaNetX MNXR123850
